TOM1L1 (target of myb1 (chicken)-like 1)
Signalling relations curated in SPIKE. Organism: Homo sapiens.

- Upstream: ATM regulates (effect not stated) TOM1L1 by phosphorylation [Matsuoka 2007, PMID 17525332]
- Interacts with: GSN (IP) [PMID 16169070]; PELP1 (Y2H) [PMID 16169070]; PDPN (Y2H) [PMID 16169070]; GLUD2 (IP) [PMID 16169070]; CWF19L1 (IP) [PMID 16169070]; NDC80 (IP) [PMID 16169070]; TOLLIP (Y2H) [PMID 20936779]; PWP2 (IP) [PMID 16169070]; RAB18 (IP) [PMID 16169070]; CCDC47 (Y2H) [PMID 16169070, 17145710]; HGS (Y2H) [PMID 15611048]; UBXN4 (IP) [PMID 16169070]; NOMO2 (Y2H) [PMID 16169070]; COPS7A (IP) [PMID 16169070]; HMX3 (Y2H) [PMID 16169070]; CELF1 (IP) [PMID 16169070]; TASOR (Y2H) [PMID 16169070, 17145710]; NOMO1 (IP) [PMID 16169070, 16713569]; HNRNPH1 (IP) [PMID 16169070]; TSG101 (Y2H) [PMID 15611048]; PHYH (IP) [PMID 16169070]